Caption: Proposed artemisinin biosynthetic pathway in A. annua. A. Carbon flow from MVA (in the cytosol) and MEP (in the chloroplast) pathways to form FDP. AACT, acetyl-coenzyme transferase; HMGS and HMGR, 3-hydroxy-3-methylglutaryl-CoA synthase and reductase; MK, 3R-mevalonic acid kinase; PMK, mevalonic acid-5-phosphate kinase; MPDC, mevalonate 5-pyrophosphate decarboxylase; DXS and DXR, 1-deoxy-D-xylulose 5-phosphate synthase and reductase; MCT, 2-C-methyl-D-erythritol 2,4-cyclodiphosphate synthase; CMK, 4-diphosphocytidyl-2-C-methyl-D-erythritol kinase; MDS, 2-C-methyl-D-erythritol 2,4-cyclodiphosphate synthase; HDS and HDR, 4-hydroxy-3-methylbut-2-enyl pyrophosphate synthase and reductase; IPPI, isopentenyl pyrophosphate isomerase; FPPS, farnesyl pyrophosphate synthase. B. Production of artemisinin in planta and by biological methods. ADS, armorpha-4,11-diene synthase; CYP71AV1, cytochrome P450 monooxygenase; CPR1, cytochrome P450 reductase 1; CYB5, cytochrome b5 monooxygenase; ALDH1, aldehyde dehydrogenase; DBR2, artemisinic aldehyde delta-11(13)-double bond reductase. Enzymes marked in red improved the efficiency of different oxidation steps in yeast (Paddon et al. )
Paper: Amorpha-4,11-diene synthase: a key enzyme in artemisinin biosynthesis and engineering. Jin Quan Huang, et al. aBIOTECH. 2021 Sep;2(3):276-288. PMC9590458, F1
Pathway figure: Amorpha-4,11-diene synthase: a key enzyme in artemisinin biosynthesis and engineering
